Receptors for IL4 and IL13 are comprised of four different subunits, IL4RA (green), gamma chain (Gc; purple), IL13RA1 (red), and IL13RA2 (yellow)
Cytokine stimulation of epithelial cancer cells: the similar and divergent functions of IL4 and IL13. Miranda A. Hallett, et al. Cancer Res. ;72(24):6338-6343. PMC3531868, F1

(A) Receptors for IL4 and IL13 are comprised of four different subunits, IL4Rα (green), gamma chain (γc; purple), IL13Rα1 (red), and IL13Rα2 (yellow). IL4 and IL13 both bind and signal through type II IL4R. Type II IL4R and IL13Rα2 are present on tumor cells. (B) In the presence of al signaling receptors, IL4 and IL13 can both bind type II IL4R and phosphorylate Stat6 leading to increased proliferation and apoptotic resistance. JNK/MAPK and p38 pathways are also activated downstream of IL4, and possibly IL13 signaling through type II IL4R. IL13 can also bind soluble or transmembrane IL13Rα2, potentially leading to induction of TGFβ expression, downstream of ERK 1/2 and AP-1. * Note this pathway has thus far only been delineated in other cell types, but is speculated to occur in epithelial cancer cells. (C) In the absence of IL13Rα2, IL13 may have enhanced signaling through type II IL4R and/or signaling resulting in expression of 15-LOX-1.

Candidate Homo sapiens genes, from OCR of the figure and alias matching: IL4, IL13, IL13RA1, STAT6
